Pathway figure: Hypothetical model
Paper: TRPV6 calcium channel directs homeostasis of the mammary epithelial sheets and controls epithelial mesenchymal transition. Tytti Kärki, et al. Sci Rep. 2020;10:14683. PMC7477193, F5
Text mining of the figure suggests these Homo sapiens genes: RHO, RHOD, RHOA, RHOB, RHOC, ROCK1, ROCK2, ITK, SLC22A3, PRKAA1, PRKAA2, PRKAB1, PRKAB2, PRKAG1, PRKAG2, PRKAG3, MYLK, MYLK2, MYLK3, CDH1, CDH10, CDH11, CDH12, CDH13, CDH15, CDH16, CDH17, CDH18, CDH19, CDH2, CDH20, CDH22, CDH24, CDH3, CDH4, CDH5, CDH6, CDH7, CDH8, CDH9, MYH14, MYO6, MYO10, MYO16, MYO19, MYH1, MYH10, MYH11, MYH13, MYH15, MYH16, MYH2, MYH3, MYH4, MYH6, MYH7, MYH7B, MYH8, MYH9, MYO1A, MYO1B, MYO1C, MYO1D, MYO1E, MYO1F, MYO1G, MYO1H, MYO3A, MYO3B, MYO5A, MYO5B, MYO5C, MYO7A, MYO7B, MYO9A, MYO9B, MYO15A, MYO15B, MYO18A, MYO18B, MYL1, MYL3, MYL4, MYL6, MYL6B, MYL10, MYL12A, MYL12B, MYL2, MYL5, MYL7, MYL9, MYL11, ACTA1, ACTA2, ACTB, ACTC1, ACTG1, ACTG2, TRPV6

Caption: Hypothetical model. Ca2+-influx through TRPV6 channels controls peripheral actomyosin bundles and integrity of epithelial sheets through mediating phosphorylation of myosin light chain kinase, MLCII. This could take place through Ca2+/Calmodulin (CaM)-dependent kinases, CaMKII and CaMKKII as phosphorylation of CaMKII as well as phosphorylation of AMPK, a downstream target of CaMKKII, were affected by TRPV6 depletion. CaMKII has been linked to the activities of both MLCK and RhoA/ROCK pathway that direct MLCII phosphorylation,–. Additionally, AMPK has been linked to the phosphorylation status of MLCII,. Besides controlling maintenance and contractility of actomyosin bundles though MLCII phosphorylation, TRPV6 levels were directly associated with the phosphorylation of vimentin, related to cell motility, as well as the expression levels of several EMT-linked factors that could possibly impact mesenchymal migration of the cells. One possible link in between TRPV6 and EMT markers could be EGFR/PI3K/AKT signaling pathway that is also downstream of other Ca2+-influx channels (reviewed in). TRPV6 thus controls epithelial integrity through at least two parallel pathways.
